TPPP3
Organism: Homo sapiens
Identifier: Q9BW30
Protein name: Tubulin polymerization-promoting protein family member 3

Regulation collected from pathway and interaction resources:
1. hsa-miR-16 targets the mRNA of TPPP3 [miRTarBase, miRecords; PMID 15131085]

Intercellular roles and location: intracellular